Relations of Homo sapiens APRT in Comparative Toxicogenomics Database, through Pathway Commons
This database curates links between chemicals and genes. Its gene-to-gene pairs are inferred by rule, often only because both genes are linked to the same chemical, so the cited papers may not show a direct effect.

APRT has its expression controlled by ESR2 [PMID 20884965]; FGF2 [PMID 37664457]; PPARA [PMID 19710929].
APRT has its state changed by ABCC4 [PMID 10970446, 18364470]; AQP7 [PMID 11972053, 32406909]; AQP9 [PMID 11972053, 19341753, 32406909]; AS3MT [PMID 28537708, 32406909]; CTSL [PMID 23968587, 32406909]; GSTO1 [PMID 16930657, 32406909]; NAT2 [PMID 9150757]; PNP [PMID 12928150, 19248796, 32406909]; SLCO1B1 [PMID 16479312, 32406909].
APRT is affected by 4,4'-sulfonyldiphenol [PMID 34186270]; Bisphenol B [PMID 34186270]; Lactic Acid [PMID 30851411]; acetylsalicylic acid [PMID 15928584]; acrylamide [PMID 32763439]; aristolochic acid A [PMID 33212167]; arsenite(3-) [PMID 32406909]; atrazine [PMID 22378314]; beauvericin [PMID 29203277]; benzo[a]pyrene [PMID 27901495]; bisphenol A [PMID 24909818, 34186270]; bisphenol F [PMID 34186270]; cadmium atom [PMID 33040242]; cobalt dichloride [PMID 19376846]; copper(II) sulfate [PMID 19549813]; disodium selenite [PMID 18175754]; diuron [PMID 35967413]; doxorubicin [PMID 29803840]; ethyl methanesulfonate [PMID 23649840]; genistein [PMID 20884965]; ivermectin [PMID 32959892]; lead diacetate [PMID 19428946]; methyl methanesulfonate [PMID 23649840]; perfluorohexanesulfonic acid [PMID 25812627]; perfluorononanoic acid [PMID 25812627].
APRT is affected by perfluorooctane-1-sulfonic acid [PMID 25812627, 27153767]; perfluorooctanoic acid [PMID 25812627, 26879310]; phenobarbital [PMID 19159669, 23091169]; pirinixic acid [PMID 19710929]; sodium arsenite [PMID 15725613, 29361514, 34032870]; sunitinib [PMID 31533062]; urethane [PMID 28818685]; zidovudine [PMID 10970446]; zinc sulfate [PMID 12756304].
APRT is in a complex with G3BP1.